Complex: TIM23(sort) subcomplex (TIMM17A, TIMM23), mitochondrial
Species: Homo sapiens
Database: CORUM
Description: Tim17A is a stress-regulated subunit of the translocase of the inner membrane 23 (TIM23) mitochondrial protein import complex. It is indicated that Tim17A degradation is a stress-responsive mechanism by which cells adapt mitochondrial protein import efficiency and promote mitochondrial proteostasis in response to the numerous pathologic insults that induce stress-regulated translation attenuation.
Synonyms: TIM17A-TIM23 complex
Functions: mitochondrion; mitochondrial inner membrane; TIM23 mitochondrial import inner membrane translocase complex; protein targeting to mitochondrion; mitochondrial transport; response to stress; protein transport; protein transmembrane transport; inner mitochondrial membrane protein complex
Cell line: HEK293T cells; HeLa cells; Huh7 cells
Purification: coimmunoprecipitation
Reference: PMID 24315374

Subunits (2):
- TIMM17A (translocase of inner mitochondrial membrane 17A): Mitochondrial import inner membrane translocase subunit Tim17-A
- TIMM23 (translocase of inner mitochondrial membrane 23): Mitochondrial import inner membrane translocase subunit Tim23
